Organism: Bacillus subtilis 168
Source: SubtiWiki

Genes in order:
1. yjkB (BSU_12250): ABC transporter (ATP-binding protein)
2. yjkA (BSU_12240): ABC transporter (membrane protein)

Operon: yjkB to yjkA operon
